Get3 (MGI:MGI:1928379)
GO-CAM causal activity model. Organism: Mus musculus, Danio rerio.

Annotated activities:
- Get3 acts causally upstream of or within post-translational protein targeting to endoplasmic reticulum membrane (input otofa) [PMID 27458190]